Organism: Synechococcus sp. (strain WH7803)

Sub-pathway: AMP from ADP
Step 1 of 1: Adenylate kinase, gene adk (SynWH7803_0415), UniProt A5GIS6, EC 2.7.4.3
  AMP + ATP = 2 ADP [RHEA:12973]
  Location: Cytoplasm
  Function: Catalyzes the reversible transfer of the terminal phosphate group between ATP and AMP. Plays an important role in cellular energy homeostasis and in adenine nucleotide metabolism.
  Evidence for the pathway: by sequence model

Sub-pathway: AMP from adenine
Step 1 of 1: Adenine phosphoribosyltransferase, gene apt (SynWH7803_1444), UniProt A5GLQ5, EC 2.4.2.7
  AMP + diphosphate = 5-phospho-alpha-D-ribose 1-diphosphate + adenine [RHEA:16609]
  Location: Cytoplasm
  Function: Catalyzes a salvage reaction resulting in the formation of AMP, that is energically less costly than de novo synthesis.
  Evidence for the pathway: by sequence model

Pathway: AMP biosynthesis via salvage pathway (purine metabolism) in Synechococcus sp. (strain WH7803).
